MNXR189975: Lactosylceramide Alpha-2, 3-Sialyltransferase

Reaction: CMP (MNXM1103302) + Ganglioside GM2 (homo sapiens) (MNXM1103862) = CMP-N-acetyl-beta-neuraminate (MNXM1103953) + GA2 (homo sapiens) (MNXM1104128)
Not balanced or not checked.
Compounds:
- CMP (MNXM1103302; chebi:60377), C9H12N3O8P, charge -2, SMILES NC1=NC(=O)N([C@@H]2O[C@H](COP(=O)([O-])[O-])[C@@H](O)[C@H]2O)C=C1
- Ganglioside GM2 (homo sapiens) (MNXM1103862; biggM:gm2_hs), C50H85N3O26*, charge -1, SMILES [*]C(=O)N[C@@H](CO[C@@H]1O[C@H](CO)[C@@H](O[C@@H]2O[C@H](CO)[C@H](O[C@@H]3O[C@H](CO)[C@H](O)[C@H](O)[C@H]3NC(C)=O)[C@H](O[C@]3(C(=O)[O-])C[C@H](O)[C@@H](NC(C)=O)[C@H]([C@H](O)[C@H](O)CO)O3)[C@H]2O)[C@H](O)[C@H]1O)[C@H](O)/C=C/CCCCCCCCCCCCC
- CMP-N-acetyl-beta-neuraminate (MNXM1103953; chebi:57812), C20H29N4O16P, charge -2, SMILES CC(=O)N[C@H]1[C@H]([C@H](O)[C@H](O)CO)O[C@](OP(=O)([O-])OC[C@H]2O[C@@H](N3C=CC(N)=NC3=O)[C@H](O)[C@@H]2O)(C(=O)[O-])C[C@@H]1O
- GA2 (homo sapiens) (MNXM1104128; biggM:ga2_hs), C39H69N2O18*, charge 0, SMILES [*]C(=O)N[C@@H](CO[C@@H]1O[C@H](CO)[C@@H](O[C@@H]2O[C@H](CO)[C@H](O[C@@H]3O[C@H](CO)[C@H](O)[C@H](O)[C@H]3NC(C)=O)[C@H](O)[C@H]2O)[C@H](O)[C@H]1O)[C@H](O)/C=C/CCCCCCCCCCCCC

The same reaction in each source database:
- BiGG HMR_0849 (Lactosylceramide Alpha-2, 3-Sialyltransferase): CMP C9H12N3O8P + H+ + Ganglioside GM2 (homo sapiens) = CMP-N-acetylneuraminate + GA2 (homo sapiens)
